abscisic acid biosynthesis

Organisms with evidence: Solanum lycopersicum, Solanum tuberosum, Arabidopsis thaliana
Source: MetaCyc

Identifier: PWY-695
Synonyms: ABA synthesis
Pathway class: Abscisic Acid Biosynthesis
Linked pathways: 2-cis-abscisate -> abscisic acid degradation to phaseic acid -> abscisic acid degradation by glucosylation
Expected taxonomic range: Embryophyta

Steps:
1. violaxanthin => trans-neoxanthin (EC 5.3.99.9; RXN1F-155)
   enzyme: neoxanthin synthase [Solanum lycopersicum], encoded by NSY (Solyc06g074240.1)
   enzyme: neoxanthin synthase [Solanum tuberosum], encoded by NYS (Q9M424)
2. trans-neoxanthin => 9'-cis-neoxanthin (EC 5.2.1.-; RXN-8074)
   enzyme: neoxanthin isomerase, gene not recorded
3. 9'-cis-neoxanthin + oxygen => 2-cis,4-trans-xanthoxin + (3S,5R,6R)-3,5-dihydroxy-6,7-didehydro-5,6-dihydro-12'-apo-β-caroten-12'-al (EC 1.13.11.51; RXN-698)
   enzyme: 9-cis-epoxycarotenoid dioxygenase [Arabidopsis thaliana], encoded by NCED2 (At4g18350), NCED6 (At3g24220), NCED9 (At1g78390)
   enzyme: 9-cis-epoxycarotenoid dioxygenase [Arabidopsis thaliana], encoded by NCED3 (At3g14440); located in chloroplast
4. 2-cis,4-trans-xanthoxin + NAD+ => (+)-cis-abscisic aldehyde + NADH + H+ (EC 1.1.1.288; 1.1.1.288-RXN)
   enzyme: xanthoxin dehydrogenase [Arabidopsis thaliana], encoded by ABA2 (At1g52340)
5. (+)-cis-abscisic aldehyde + H2O + oxygen => H+ + 2-cis-abscisate + hydrogen peroxide (EC 1.2.3.14; 1.2.3.14-RXN)
   enzyme: abscisic-aldehyde:oxygen oxidoreductase [Arabidopsis thaliana], encoded by AAO3 (At2g27150)

Genes (8): NSY, NYS, NCED2, NCED6, NCED3, NCED9, ABA2, AAO3
